# AgaR regulon

Organism: Stenotrophomonas maltophilia K279a
Source: RegPrecise 3
Regulator type: Transcription factor
Regulation mode: repressor
Size: 9 genes in 2 operons
Method: comparative genomics reconstruction; positions are relative to the first gene's start codon

Regulated operons:
- agaH-III-omp_aga-agaO. Site: CTTTCG-(13)-CGAAAG at -313 (score 8.2). Genes: agaH-III (Smlt4433): Predicted secreted glycosyl hydrolase, GH31 family; omp_aga (Smlt4432): TonB-dependent receptor possibly related to N-acetylgalactosamine uptake through the outer membrane; agaO (Smlt4431): Secreted alpha-N-acetylgalactosaminidase (EC 3.2.1.49), GH109 family.
- agaS-agaK-agaZ-agaR-agaA-agaP-III. Site: CTTTCG-(13)-CGAAAG at -64 (score 8.2). Genes: agaS (Smlt4434): Galactosamine-6-phosphate isomerase (EC 5.3.1.-); agaK (Smlt4435): N-acetylgalactosamine kinase, ROK-type (EC 2.7.1.157); agaZ (Smlt4436): Tagatose-6-phosphate kinase (EC 2.7.1.144); agaR (Smlt4437): Transcriptional repressor of N-acetylgalactosamine utilization, DeoR family; agaA (Smlt4438): N-acetylgalactosamine-6-phosphate deacetylase (EC 3.5.1.25); agaP-III (Smlt4439): Predicted N-acetylgalactosamine permease, sugar transporter family.

Biological process: N-acetylgalactosamine utilization
Effector: N-acetylgalactosamine-6-phosphate; Galactosamine-6-phosphate
Regulator family: DeoR
Regulator locus tag: Smlt4437
Regulog: AgaR - Xanthomonadales
